Candidate Homo sapiens genes, from OCR of the figure and alias matching: IL16, NLRP3, SIRT3, DNMT1, SIRT2, SIRT1

Caption: Anti-neuroinflammatory actions of sirtuins, through inactivation of p65 subunit of NF-κB, activation of DNMT1 and anti-oxidative effects. Aβ aggregates activate cell membrane receptors that signaling though the NF-κB signaling pathway. SIRT1 exerts neuroprotective and anti-inflammatory effects, inhibiting both Aβ production and pro-inflammatory activation of microglial cells through abrogating NF-κB and IL-1β dependent signaling pathways . Both SIRT1 and SIRT2 can inhibit neuroinflammation via direct deacetylation of p65. SIRT1 and mitochondrial SIRT3 counteracts oxidative stress through FoxO3A deacetylation, resulting in MnSOD activation and/or direct MnSOD activation via deacetylation. Thus limited formation of ROS inhibits NLRP3 activation. SIRT2 may inhibit NLRP3 through deacetylation of α-tubulin. SIRT1 facilitates Aβ degradation by upregulating lysosome number (). * TLRs are one example of a group of receptors that may be replaced with SRs or RAGE ‡ SIRT2 actions seem to be more complex because on some research models, its inhibition abrogates neuroinflammation more effectively than its activation Aβ aggregates, aggregates of amyloid-beta; Ac, acetylation; DAc, deacetylation; DNMT1, DNA Methyltransferase 1; FoxO3A, the transcription factor Forkhead box protein O3a; IKKα, Inhibitor of nuclear factor kappa-B kinase subunit alpha; IKKβ, Inhibitor of nuclear factor kappa-B kinase subunit beta; IL-1β, interleukin 1 beta; MnSOD, manganese superoxide dismutase; mtROS, mitochondrial reactive oxygen species; NEMO, NF-kappa-βessential modulator NEMO also known as inhibitor of nuclear factor kappa-B kinase subunit gamma (IKK-γ); NF-κβ, nuclear factor kappa-light-chain-enhancer of activated β cells; P, phosphorylation; p50, subunit p50 of the NF-kappaB p50/p65 heterodimer; p65, subunit p65 of the NF-kappaB p50/p65 heterodimer; ROS, reactive oxygen species; SIRT1, 2, 3, sirtuins: 1, 2, and 3; TLRs, Toll-like receptors; Ub, ubiquitination.
Paper: Editorial: Sirtuins and brain homeostasis. Dariusz Szukiewicz, et al. Front Physiol. 2022;13:1049226. PMC9619038, F1
Pathway figure: Editorial: Sirtuins and brain homeostasis
